Organism: Homo sapiens
Source: CORUM
Cell line: placenta cells
Purification: x-ray crystallography
Reference: PMID 12662933

Subunits (1):
- HEXB (hexosaminidase subunit beta): Beta-hexosaminidase subunit beta; 2 copies

Complex: HEXB homodimer
Synonyms: beta-Hexosaminidase B complex
Functions: hydrolase activity, hydrolyzing O-glycosyl compounds; beta-N-acetylhexosaminidase activity; carbohydrate metabolic process; glycosphingolipid metabolic process; glycosaminoglycan metabolic process
